Pathway: XMP biosynthesis via salvage pathway
Organism: Buchnera aphidicola subsp. Baizongia pistaciae (strain Bp)

Class: Purine metabolism

Sub-pathway: XMP from xanthine
Step 1 of 1: Xanthine-guanine phosphoribosyltransferase, gene gpt (bbp_232), UniProt Q89AN2, EC 2.4.2.-, 2.4.2.22
  guanine + 5-phospho-alpha-D-ribose 1-diphosphate => GMP + diphosphate [RHEA:25424]
  xanthine + 5-phospho-alpha-D-ribose 1-diphosphate => XMP + diphosphate [RHEA:10800]
  hypoxanthine + 5-phospho-alpha-D-ribose 1-diphosphate => IMP + diphosphate [RHEA:17973]
  Cofactors: Mg(2+)
  Location: Cell membrane; Peripheral membrane protein
  Evidence for the pathway: by sequence model
